iRhto1108C (BioModels MODEL2408140001): Butanoate metabolism
Organism: an unnamed organism
17 reactions and 21 genes.
The model assigns no subsystems; reactions are grouped by the KEGG pathway of their KEGG reaction, so a group may be only a fragment of its pathway.

1. (R,R)-butanediol dehydrogenase (BTDDH_c), EC 1.1.1.4
   (R,R)-2,3-butanediol + NAD <=> (R)-acetoin + H+ + NADH  (cytoplasm)
   Genes: BDH1 [rt5273]

2. acetyl-CoA C-acetyltransferase (ACACT40ir_c), EC 2.3.1.9
   2 acetyl-CoA => acetoacetyl-CoA + CoA  (cytoplasm)
   Genes: ERG10 [rt0310]

3. hydroxymethylglutaryl CoA synthase (HMGCOAS_c), EC 2.3.3.10
   acetoacetyl-CoA + acetyl-CoA + H2O => CoA + H+ + 3-hydroxy-3-methylglutaryl-CoA  (cytoplasm)
   Genes: ERG13 [rt3754]

4. 3-hydroxybutyryl-CoA dehydrogenase (HACD40y_c), EC 1.1.1.157
   (S)-3-Hydroxybutanoyl-CoA + NADP(+) <=> acetoacetyl-CoA + H+ + NADPH  (cytoplasm)
   Genes: rt6812

5. 3-oxoacid CoA-transferase (Succinyl-CoA: acetoacetate) (OCOAT1_m), EC 2.8.3.5
   Acetoacetate + succinyl-CoA => acetoacetyl-CoA + succinate  (mitochondrion)
   Genes: rt4722

6. hydroxymethylglutaryl CoA synthase (HMGCOAS_m), EC 2.3.3.10
   acetoacetyl-CoA + acetyl-CoA + H2O => CoA + H+ + 3-hydroxy-3-methylglutaryl-CoA  (mitochondrion)
   Genes: ERG13 [rt3754]
   Note: YML126C was localized to both cytosol and mitochondria in yeast76 model. This is shut down to prevent acetyl-CoA transport via HMGCOAS_m and HMGCOA system. This will redirect the flux toward ACITL for cytosolic acetyl-CoA production. Closed in the default model.

7. (S)-alpha-hydroxyglutarate dehydrogenase (FAD) (AHGDf_m), EC 1.1.99.2
   (S)-2-hydroxyglutarate + FAD + H+ <=> 2-oxoglutarate + FADH2  (mitochondrion)
   Genes: rt1883

8. (R)-3-hydroxybutanoate dehydrogenase (3HBRDH_c), EC 1.1.1.30
   (R)-3-hydroxybutanoate + NAD <=> Acetoacetate + H+ + NADH  (cytoplasm)
   Genes: rt4427

9. acyl-CoA dehydrogenase (n-C4:0) (ACOAD40f_m), EC 1.3.8.1
   butanoyl-CoA + FAD + H+ <=> trans-but-2-enoyl-CoA + FADH2  (mitochondrion)
   Genes: ACADSB_rt [rt5702]

10. fatty-acid--CoA ligase (butanoate) (FACOAL40_c), EC 6.2.1.2
   ATP + butyrate + CoA => AMP + butanoyl-CoA + diphosphate  (cytoplasm)
   Genes: MACS_rt [rt7532]

11. fatty-acid--CoA ligase (acetoacetate) (FACOAL40o_x), EC 6.2.1.16
   Acetoacetate + ATP + CoA => acetoacetyl-CoA + AMP + diphosphate  (peroxisome)
   Genes: AACS_rt [rt6908]

12. acetyl-CoA C-acyltransferase (acetyl-CoA) (ACACT40i_x), EC 2.3.1.9
   acetoacetyl-CoA + CoA => 2 acetyl-CoA  (peroxisome)
   Genes: POT1 [rt5445] or POTx2_rt [rt6860] or POTx3_rt [rt0697]

13. acyl-CoA carboxylate CoA-transferase (succinyl-CoA:acetate) (ACCOATsucac_m), EC 2.8.3.18
   acetate + succinyl-CoA => acetyl-CoA + succinate  (mitochondrion)
   Genes: ACH1 [rt5429]

14. acyl-CoA carboxylate CoA-transferase (succinyl-CoA:propionate) (ACCOATsucpp_m), EC 2.8.3.18
   propionate (n-C3:0) + succinyl-CoA => propionyl-CoA + succinate  (mitochondrion)
   Genes: ACH1 [rt5429]

15. 4-aminobutyrate transaminase (ABTA_c), EC 2.6.1.19
   gamma-aminobutyrate + 2-oxoglutarate => L-glutamate + succinic semialdehyde  (cytoplasm)
   Genes: UGA1 [rt7537] or rt2569

16. glutamate decarboxylase (GLUDC_c), EC 4.1.1.15
   L-glutamate + H+ => gamma-aminobutyrate + CO2  (cytoplasm)
   Genes: GAD1 [rt1067] or rt2354 or rt1066

17. succinate-semialdehyde dehydrogenase (NADP) (SSALy_c), EC 1.2.1.16
   H2O + NADP(+) + succinic semialdehyde => 2 H+ + NADPH + succinate  (cytoplasm)
   Genes: UGA2 [rt0324] or rt8468

Genes: BDH1, UGA1, rt2569, ERG10, GAD1, rt2354, rt1066, ERG13, UGA2, rt8468, POT1, POTx2_rt, POTx3_rt, rt4722, rt1883, rt4427, ACADSB_rt, rt6812, MACS_rt, AACS_rt, ACH1